Relations of Homo sapiens MIR1203 in Comparative Toxicogenomics Database, through Pathway Commons

MIR1203 is affected by paracetamol [PMID 25092309].